Regulon: AguR regulon
Species: Pediococcus pentosaceus ATCC 25745
Database: RegPrecise 3
Biological process: Agmatine utilization
Regulator family: RpiR
Regulog: AguR - Lactobacillaceae
Regulator type: Transcription factor
Size: 6 genes in 1 operons
Method: comparative genomics reconstruction; positions are relative to the first gene's start codon

Regulated operons:
Operon ptcA-aguD-aguA1-aguC-aguA2-aguR
  Site: AAATGAAACATGTTTCATGA at -145 (score 6.2)
  ptcA (PEPE_0189): Putrescine carbamoyltransferase (EC 2.1.3.6)
  aguD (PEPE_0190): Agmatine/putrescine antiporter, associated with agmatine catabolism
  aguA1 (PEPE_0191): Agmatine deiminase (EC 3.5.3.12)
  aguC (PEPE_0192): Carbamate kinase (EC 2.7.2.2)
  aguA2 (PEPE_0193): Agmatine deiminase (EC 3.5.3.12)
  aguR (PEPE_0194): Predicted agmatine utilization transcriptional regulator AguR, RpiR family
